Glycan: (Gal)2 (GalNAc)1 (GlcNAc)2 (LFuc)1
KEGG glycan G06270

## Properties
- Mass: 1098
- Composition: (Gal)2 (GalNAc)1 (GlcNAc)2 (LFuc)1

## Cross-references
- CCSD
- GlyTouCan: G94502LK
- JCGGDB: JCGG-STR012322
